Probable C->U-editing enzyme APOBEC-2 (gene APOBEC2, UniProt Q3SYR3, BMDBP01056)

Organism: Bos taurus
Type: enzyme
EC: 3.5.4.36
General function: Involved in hydrolase activity, acting on carbon-nitrog
Specific function: Probable C to U editing enzyme whose physiological substrate is not yet known. Does not display detectable apoB mRNA editing. Has a low intrinsic cytidine deaminase activity. May play a role in the epigenetic regulation of gene expression through the process of active DNA demethylation.

Associated metabolites
Zinc